Organism: Homo sapiens
Source: UniProt family, family

Members (12):
PLPP1, PLPP2, PLPP3, PLPP4, PLPP5, PLPP6, PLPP7, PLPPR1, PLPPR2, PLPPR3, PLPPR4, PLPPR5

Category: PA-phosphatase related phosphoesterase